EC 2.3.1.250: [Wnt protein] O-palmitoleoyl transferase (BRENDA) (part 1 of 2)
Reaction: (9Z)-hexadec-9-enoyl-CoA + [Wnt]-L-serine = CoA + [Wnt]-O-(9Z)-hexadec-9-enoyl-L-serine
Class: Transferases > Acyltransferases > Transferring groups other than aminoacyl groups
Synonyms: CG6205, MG61, Mom-1, Mporc, mPorcD, PORC, PORCN, PPN, protein-serine O-palmitoleoyltransferase porcupine, Xporc

Protein:
- Gallus gallus, Danio rerio [Galli 2007, Wang 2013]
- gene porc; Drosophila melanogaster, Mus musculus [Takada 2006]
- mom-1 (Q22329) (gene mom-1; gene mom-1); Caenorhabditis elegans [Tanaka 2000]
- por (Q9VWV9) (gene porcupine, i.e. porc; por (Q9VWV9): gene Porc or CG6205); Drosophila melanogaster [Tanaka 2000]
- PORCN (Q9H237); Homo sapiens [Kurayoshi 2007, Galli 2007, Miranda 2014, Gao 2014, Lee 2019]
- PORCN (Q9H237) (gene PORCN); Homo sapiens [Proffitt 2012, Wang 2007]
- PORCN (Q9H237) (gene porc); Homo sapiens [Tanaka 2000]
- Porcn (Q9JJJ7); Mus musculus [Galli 2007, Proffitt 2012, Gao 2014, Galli 2016, Asciolla 2017]
- Porcn (Q9JJJ7) (single gene and alternative splicing resulting in several variants); Mus musculus [Tanaka 2000]
- porcn.L (Q9I935) (gene Xporc); Xenopus laevis [Tanaka 2000]

Natural substrates and products:
- PORCN splice variants differ globally in signaling activity; Homo sapiens [Proffitt 2012]
- enzyme Porc functions on the N-terminal 24-amino acid domain (83-106) of Wg, binding of Porc with Wg is essential for its activity; Drosophila melanogaster [Tanaka 2000]
- (9Z)-hexadec-9-enoyl-CoA + [Wnt1]-L-serine -> CoA + [Wnt1]-O-(9Z)-hexadec-9-enoyl-L-serine; Gallus gallus, Homo sapiens, Mus musculus [Galli 2007]
- (9Z)-hexadec-9-enoyl-CoA + [Wnt3]-L-serine -> CoA + [Wnt3]-O-(9Z)-hexadec-9-enoyl-L-serine; Drosophila melanogaster [Tanaka 2000]
- (9Z)-hexadec-9-enoyl-CoA + [Wnt3a]-L-serine -> CoA + [Wnt3a]-O-(9Z)-hexadec-9-enoyl-L-serine; Gallus gallus, Homo sapiens, Mus musculus [Galli 2007]
- (9Z)-hexadec-9-enoyl-CoA + [Wnt3a]-L-serine -> CoA + [Wnt3a]-O-(9Z)-hexadec-9-enoyl-L-serine (Wnt3a is palmitoylated in the endoplasmic reticulum and targeted to exosomes, palmitoylated Wnt3a proteins are found throughout the cytosol and at the plasma membrane but not in the nucleus, overview); Homo sapiens, Mus musculus [Gao 2014]
- (9Z)-hexadec-9-enoyl-CoA + [Wnt3a]-L-serine -> CoA + [Wnt3a]-O-(9Z)-hexadec-9-enoyl-L-serine (the enzyme catalyzes the palmitoylation of Ser209 and Cys77 of Wnt3a); Drosophila melanogaster [Takada 2006]
- (9Z)-hexadec-9-enoyl-CoA + [Wnt3a]-L-serine -> CoA + [Wnt3a]-O-(9Z)-hexadec-9-enoyl-L-serine (the enzyme catalyzes the palmitoylation of Ser209 and Cys77 of Wnt3a expressed in L cells); Mus musculus [Takada 2006]
- (9Z)-hexadec-9-enoyl-CoA + [Wnt3a]-L-serine -> CoA + [Wnt3a]-O-(9Z)-hexadec-9-enoyl-L-serine (the enzyme catalyzes the palmitoylation of the serine corresponding to Ser209 of Wnt3a); Homo sapiens, Mus musculus [Proffitt 2012]
- (9Z)-hexadec-9-enoyl-CoA + [Wnt5]-L-serine -> CoA + [Wnt5]-O-(9Z)-hexadec-9-enoyl-L-serine; Drosophila melanogaster [Tanaka 2000]
- (9Z)-hexadec-9-enoyl-CoA + [Wnt5a]-L-serine -> CoA + [Wnt5a]-O-(9Z)-hexadec-9-enoyl-L-serine; Homo sapiens [Kurayoshi 2007]
- (9Z)-hexadec-9-enoyl-CoA + [Wnt]-L-serine -> CoA + [Wnt]-O-(9Z)-hexadec-9-enoyl-L-serine; Homo sapiens, Mus musculus, Drosophila melanogaster, Xenopus laevis, Caenorhabditis elegans [Tanaka 2000, Miranda 2014, Proffitt 2012, Asciolla 2017]
- (9Z)-hexadec-9-enoyl-CoA + [Wnt]-L-serine -> CoA + [Wnt]-O-(9Z)-hexadec-9-enoyl-L-serine (the enzyme catalyzes posttranslational modification of Wnts with palmitoleic acid. PORCN is necessary and sufficient for Wnt acylation. PORCN intimately recognizes the local structure of Wnt around the site of acylation); Homo sapiens [Lee 2019]
- (9Z)-hexadec-9-enoyl-CoA + [Wnt]-L-serine -> CoA + [Wnt]-O-(9Z)-hexadec-9-enoyl-L-serine (the enzyme is an essential mediators of Wnt secretion and signaling); Mus musculus [Galli 2016]
- (9Z)-hexadec-9-enoyl-CoA + [WntWg]-L-serine -> CoA + [WntWg]-O-(9Z)-hexadec-9-enoyl-L-serine (the enzyme catalyzes the palmitoylation of Wnt Wingless or Wg); Drosophila melanogaster [Tanaka 2000]

Substrates and products:
- generation of a fusion protein that is palmitoylated in a PORCN-dependent manner, overview; Homo sapiens [Miranda 2014]
- no activity with palmitoylation-defective Wnt3aS209A mutant; Homo sapiens, Mus musculus [Gao 2014]
- recombinant c-Myc-tagged substrate Wg mutants T51A, S105A, S110A, and T416A; Drosophila melanogaster [Tanaka 2000]
- vertebrate Wnt1 and Wnt3a possess at least one additional site for porcupine-mediated lipid-modification; Homo sapiens [Galli 2007]
- vertebrate Wnt1 and Wnt3a possess at least one additional site for porcupine-mediated lipid-modification, localization of Wnt proteins in the chick neural tube, overview; Gallus gallus [Galli 2007]
- (9Z)-hexadec-9-enoyl-CoA + [Wg]-L-serine -> CoA + [Wg]-O-(9Z)-hexadec-9-enoyl-L-serine; Drosophila melanogaster [Tanaka 2000]
- (9Z)-hexadec-9-enoyl-CoA + [Wg]-L-serine -> CoA + [Wg]-O-(9Z)-hexadec-9-enoyl-L-serine (Wnt substrate from Drosophila melanogaster); Mus musculus [Tanaka 2000]
- (9Z)-hexadec-9-enoyl-CoA + [Wnt1]-L-serine -> CoA + [Wnt1]-O-(9Z)-hexadec-9-enoyl-L-serine (chick WNT1 protein, the enzyme is an O-acyl transferase for WNT1 protein, WNT1 residues 214-234 are sufficient for PORCN-dependent palmitoylation of Ser224. Substitution of Ser224 with Thr, but not Cys, is tolerated in palmitoylation and biological assays. Transiently transfection of HEK-293T cells with WNT1. WNT1 mutant S224T is accepted as substrate, while mutants S224A and S224C are inactive); Homo sapiens [Miranda 2014]
- (9Z)-hexadec-9-enoyl-CoA + [Wnt1]-L-serine -> CoA + [Wnt1]-O-(9Z)-hexadec-9-enoyl-L-serine (chicken substrate, and chimeric recombinant substrate containing amino acids 1-63 from mouse Wnt1 (-EPSLQL) and amino acids 64-370 from chicken Wnt1 (LSRKQ-)); Gallus gallus, Homo sapiens, Mus musculus [Galli 2007]
- (9Z)-hexadec-9-enoyl-CoA + [Wnt3a]-L-serine -> CoA + [Wnt3a]-O-(9Z)-hexadec-9-enoyl-L-serine (Wnt3a is palmitoylated by fatty acids 13-16 carbons in length at Ser209 but not at Cys77, consistent with a slow turnover rate, glycosylation is not required for Wnt3a palmitoylation, which is necessary but not sufficient for Wnt3a secretion); Homo sapiens, Mus musculus [Gao 2014]
- (9Z)-hexadec-9-enoyl-CoA + [Wnt3a]-L-serine -> CoA + [Wnt3a]-O-(9Z)-hexadec-9-enoyl-L-serine (chicken substrate, and substrate from Mus musculus); Gallus gallus, Homo sapiens, Mus musculus [Galli 2007]
- (9Z)-hexadec-9-enoyl-CoA + [Wnt3a]-L-serine -> CoA + [Wnt3a]-O-(9Z)-hexadec-9-enoyl-L-serine (the enzyme catalyzes the palmitoylation of Ser209 and Cys77 of Wnt3a); Mus musculus [Takada 2006]
- (9Z)-hexadec-9-enoyl-CoA + [Wnt5a]-L-serine -> CoA + [Wnt5a]-O-(9Z)-hexadec-9-enoyl-L-serine (palmitoylation of Wnt-5a at Cys104); Homo sapiens [Kurayoshi 2007]
- (9Z)-hexadec-9-enoyl-CoA + [Wnt]-L-serine -> CoA + [Wnt]-O-(9Z)-hexadec-9-enoyl-L-serine; Mus musculus [Galli 2016]
- (9Z)-hexadec-9-enoyl-CoA + [Wnt]-L-serine -> CoA + [Wnt]-O-(9Z)-hexadec-9-enoyl-L-serine (there is an increase in the catalytic activity from hexanoyl-CoA to decanoyl-CoA, after which there is an abrupt drop for dodecanoyl-CoA. Upon further increase in fatty acyl chain length, the activity stays at approximately the same level until the unsaturated palmitoleoyl-CoA, which is the best substrate); Homo sapiens [Lee 2019]
- (9Z)-hexadec-9-enoyl-CoA + [WntWg]-L-serine -> CoA + [WntWg]-O-(9Z)-hexadec-9-enoyl-L-serine (the enzyme catalyzes the palmitoylation of Wnt Wingless or Wg. The enzyme binds the N-terminal 24-amino acid domain (residues 83-106) of Wg); Drosophila melanogaster [Tanaka 2000]
- [125I]iodo-pentadecenoyl-CoA + [Wnt]-L-serine -> CoA + [Wnt]-O-[125I]iodo-pentadecenoyl-L-serine ([125I]iodo-pentadecenoyl-CoA is a radioiodinated palmitoleate analog); Mus musculus [Asciolla 2017]
- decanoyl-CoA + [Wnt]-L-serine -> CoA + [Wnt]-O-decanoyl-L-serine (about 30% of the activity as compared to (9Z)-hexadec-9-enoyl-CoA. There is an increase in the catalytic activity from hexanoyl-CoA to decanoyl-CoA, after which there is an abrupt drop for dodecanoyl-CoA. Upon further increase in fatty acyl chain length, the activity stays at approximately the same level until the unsaturated palmitoleoyl-CoA, which is the best substrate); Homo sapiens [Lee 2019]
- dodecanoyl-CoA + [Wnt]-L-serine -> CoA + [Wnt]-O-dodecanoyl-L-serine (about 15% of the activity as compared to (9Z)-hexadec-9-enoyl-CoA. There is an increase in the catalytic activity from hexanoyl-CoA to decanoyl-CoA, after which there is an abrupt drop for dodecanoyl-CoA. Upon further increase in fatty acyl chain length, the activity stays at approximately the same level until the unsaturated palmitoleoyl-CoA, which is the best substrate); Homo sapiens [Lee 2019]
- hexanoyl-CoA + [Wnt]-L-serine -> CoA + [Wnt]-O-hexanoyl-L-serine (about 20% of the activity as compared to (9Z)-hexadec-9-enoyl-CoA. There is an increase in the catalytic activity from hexanoyl-CoA to decanoyl-CoA, after which there is an abrupt drop for dodecanoyl-CoA. Upon further increase in fatty acyl chain length, the activity stays at approximately the same level until the unsaturated palmitoleoyl-CoA, which is the best substrate); Homo sapiens [Lee 2019]
- octanoyl-CoA + [Wnt]-L-serine -> CoA + [Wnt]-O-octanoyl-L-serine (about 25% of the activity as compared to (9Z)-hexadec-9-enoyl-CoA. There is an increase in the catalytic activity from hexanoyl-CoA to decanoyl-CoA, after which there is an abrupt drop for dodecanoyl-CoA. Upon further increase in fatty acyl chain length, the activity stays at approximately the same level until the unsaturated palmitoleoyl-CoA, which is the best substrate); Homo sapiens [Lee 2019]
- tetradecanoyl-CoA + [Wnt]-L-serine -> CoA + [Wnt]-O-tetradecanoyl-L-serine (about 10% of the activity as compared to (9Z)-hexadec-9-enoyl-CoA. There is an increase in the catalytic activity from hexanoyl-CoA to decanoyl-CoA, after which there is an abrupt drop for dodecanoyl-CoA. Upon further increase in fatty acyl chain length, the activity stays at approximately the same level until the unsaturated palmitoleoyl-CoA, which is the best substrate); Homo sapiens [Lee 2019]

Activators (+):
- glycosylation is not required for substrate Wnt3a palmitoylation, which is necessary but not sufficient for Wnt3a secretion; Homo sapiens, Mus musculus [Gao 2014]
- substrate glycosylation promotes, but is not absolutely required for Wnt1 palmitoylation; Homo sapiens [Miranda 2014]

Inhibitors (-):
- identification, synthesis, and analysis of small molecule enzyme IWP inhibitors, i.e. inhibitors of Wnt production, structure-activity relationship, overview; Danio rerio [Wang 2013]
- 2-((3,6-dimethyl-4-oxo-3,4,6,7-tetrahydrothieno[3,2-d]pyrimidin-2-yl)thio)-N-(6-methylbenzo[d]thiazol-2-yl)acetamide; Danio rerio [Wang 2013]
- 2-((3-(3-methoxyphenyl)-4-oxo-3,4,4a,6,7,7a-hexahydrothieno[3,2-d]pyrimidin-2-yl)thio)-N-(6-methylbenzo[d]thiazol-2-yl)acetamide; Danio rerio [Wang 2013]
- 2-((3-(4-fluorophenyl)-4-oxo-3,4,4a,6,7,7a-hexahydrothieno[3,2-d]pyrimidin-2-yl)thio)-N-(6-methylbenzo[d]thiazol-2-yl)acetamide; Danio rerio [Wang 2013]
- 2-((3-cyclopentyl-4-oxo-3,4-dihydroquinazolin-2-yl)thio)-N-(4-(dimethylamino)phenyl)acetamide; Danio rerio [Wang 2013]
- 2-((4-oxo-3-phenyl-3,4,6,7-tetrahydrothieno[3,2-d]pyrimidin-2-yl)thio)-N-(4-(piperidin-1-yl)phenyl)acetamide; Danio rerio [Wang 2013]
- 2-((4-oxo-3-phenyl-3,4,6,7-tetrahydrothieno[3,2-d]pyrimidin-2-yl)thio)-N-(4-phenylthiazol-2-yl)acetamide; Danio rerio [Wang 2013]
- 2-((4-oxo-3-phenyl-3,4,6,7-tetrahydrothieno[3,2-d]pyrimidin-2-yl)thio)-N-(5-(prop-1-en-2-yl)pyridin-2-yl)acetamide; Danio rerio [Wang 2013]
- 2-((4-oxo-3-phenyl-3,4,6,7-tetrahydrothieno[3,2-d]pyrimidin-2-yl)thio)-N-(5-phenylthiazol-2-yl)acetamide; Danio rerio [Wang 2013]
- 2-(4-(2-methylpyridin-4-yl)phenyl)-N-(4-(pyridin-3-yl)phenyl)acetamide (i.e. C59); Homo sapiens [Lee 2019]
- 2-[(4-oxo-3-phenyl-3,4,6,7-tetrahydrothieno[3,2-d]pyrimidin-2-yl)sulfanyl]-N-(5-phenylpyridin-2-yl)acetamide; Danio rerio [Wang 2013]
- 2-[(4-oxo-3-phenyl-3,4,6,7-tetrahydrothieno[3,2-d]pyrimidin-2-yl)sulfanyl]-N-(5-phenylpyrimidin-2-yl)acetamide; Danio rerio [Wang 2013]
- 2-[(4-oxo-3-phenyl-3,4,6,7-tetrahydrothieno[3,2-d]pyrimidin-2-yl)sulfanyl]-N-(6-phenylpyridin-3-yl)acetamide; Danio rerio [Wang 2013]
- 2-[(4-oxo-3-phenyl-3,4,6,7-tetrahydrothieno[3,2-d]pyrimidin-2-yl)sulfanyl]-N-[4-(pyridin-2-yl)phenyl]acetamide; Danio rerio [Wang 2013]
- 2-[(4-oxo-3-phenyl-3,4,6,7-tetrahydrothieno[3,2-d]pyrimidin-2-yl)sulfanyl]-N-[4-(pyridin-3-yl)phenyl]acetamide; Danio rerio [Wang 2013]
- 2-[(4-oxo-3-phenyl-3,4,6,7-tetrahydrothieno[3,2-d]pyrimidin-2-yl)sulfanyl]-N-[4-(pyridin-4-yl)phenyl]acetamide; Danio rerio [Wang 2013]
- 2-[(4-oxo-3-phenyl-3,4,6,7-tetrahydrothieno[3,2-d]pyrimidin-2-yl)sulfanyl]-N-[5-(pyrimidin-5-yl)pyridin-2-yl]acetamide; Danio rerio [Wang 2013]
- 2-[(4-oxo-3-phenyl-3,4,6,7-tetrahydrothieno[3,2-d]pyrimidin-2-yl)sulfanyl]-N-[5-(thiophen-2-yl)pyridin-2-yl]acetamide; Danio rerio [Wang 2013]
- 2-[(4-oxo-3-phenyl-3,4,6,7-tetrahydrothieno[3,2-d]pyrimidin-2-yl)sulfanyl]-N-[5-(thiophen-3-yl)pyridin-2-yl]acetamide; Danio rerio [Wang 2013]
- 2-[5-methyl-6-(2-methylpyridin-4-yl)pyridin-3-yl]-N-(5-pyrazin-2-ylpyridin-2-yl)acetamide (i.e. LGK-974); Homo sapiens [Lee 2019]
- 2-[5-methyl-6-(2-methylpyridin-4-yl)pyridin-3-yl]-N-(5-pyrazin-2-ylpyridin-2-yl)acetamide (i.e. LGK-974. Directly inhibits PORCN-mediated Wnt acylation); Mus musculus [Asciolla 2017]
- 5-((3aR,4R,6aS)-6-(4-(2-((2-((6-methylbenzo[d]thiazol-2-yl)amino)-2-oxoethyl)thio)-4-oxo-4a,6,7,7a-tetrahydrothieno[3,2-d]pyrimidin-3(4H)-yl)phenethyl)-2-oxohexahydro-1H-thieno[3,4-d]imidazol-4-yl)pentanoic acid; Danio rerio [Wang 2013]
- 6-oxo-N-(2-oxo-2-(thiazol-2-ylamino)ethyl)-1-phenyl-1,6-dihydropyridazine-3-carboxamide; Danio rerio [Wang 2013]
- ethyl 4-(2-((4-oxo-3-phenyl-3,4,6,7-tetrahydrothieno[3,2-d]pyrimidin-2-yl)thio)acetamido)benzoate; Danio rerio [Wang 2013]
- LGK974; Danio rerio [Wang 2013]
- N-(2-((6-methoxybenzo[d]thiazol-2-yl)amino)-2-oxoethyl)-3-(4-methoxyphenyl)-4-oxo-3,4-dihydrophthalazine-1-carboxamide; Danio rerio [Wang 2013]
- N-(2-((6-methoxybenzo[d]thiazol-2-yl)amino)-2-oxoethyl)-6-oxo-1-phenyl-1,6-dihydropyridine-3-carboxamide; Danio rerio [Wang 2013]
- N-(3,3'-bipyridin-6-yl)-2-[(4-oxo-3-phenyl-3,4,6,7-tetrahydrothieno[3,2-d]pyrimidin-2-yl)sulfanyl]acetamide; Danio rerio [Wang 2013]
- N-(4-(dimethylamino)phenyl)-2-((4-oxo-3-phenyl-3,4,6,7-tetrahydrothieno[3,2-d]pyrimidin-2-yl)thio)acetamide; Danio rerio [Wang 2013]
- N-(4-butylphenyl)-2-((4-oxo-3-phenyl-3,4,6,7-tetrahydrothieno[3,2-d]pyrimidin-2-yl)thio)acetamide; Danio rerio [Wang 2013]
- N-(5-ethoxypyridin-2-yl)-2-((4-oxo-3-phenyl-3,4,6,7-tetrahydrothieno[3,2-d]pyrimidin-2-yl)thio)acetamide; Danio rerio [Wang 2013]
- N-(6-methoxyquinolin-2-yl)-2-((4-oxo-3-phenyl-3,4,6,7-tetrahydrothieno[3,2-d]pyrimidin-2-yl)thio)acetamide; Danio rerio [Wang 2013]
- N-(6-methylbenzo[d]thiazol-2-yl)-2-((4-oxo-3-phenyl-3,4,4a,6,7,7a-hexahydrothieno[3,2-d]pyrimidin-2-yl)thio)acetamide; Danio rerio [Wang 2013]
- N-([1,1'-biphenyl]-4-yl)-2-((4-oxo-3-phenyl-3,4,6,7-tetrahydrothieno[3,2-d]pyrimidin-2-yl)thio)acetamide; Danio rerio [Wang 2013]
- N-(benzo[d]thiazol-2-yl)-2-((3-ethyl-6-methyl-4-oxo-3,4,6,7-tetrahydrothieno[3,2-d]pyrimidin-2-yl)thio)acetamide; Danio rerio [Wang 2013]
- N-(biphenyl-2-yl)-2-[(4-oxo-3-phenyl-3,4,6,7-tetrahydrothieno[3,2-d]pyrimidin-2-yl)sulfanyl]acetamide; Danio rerio [Wang 2013]
- N-(biphenyl-3-yl)-2-[(4-oxo-3-phenyl-3,4,6,7-tetrahydrothieno[3,2-d]pyrimidin-2-yl)sulfanyl]acetamide; Danio rerio [Wang 2013]
- N-[5-(furan-2-yl)pyridin-2-yl]-2-[(4-oxo-3-phenyl-3,4,6,7-tetrahydrothieno[3,2-d]pyrimidin-2-yl)sulfanyl]acetamide; Danio rerio [Wang 2013]
- N-[5-(furan-2-yl)pyrimidin-2-yl]-2-[(4-oxo-3-phenyl-3,4,6,7-tetrahydrothieno[3,2-d]pyrimidin-2-yl)sulfanyl]acetamide; Danio rerio [Wang 2013]
- N-[5-(furan-3-yl)pyridin-2-yl]-2-[(4-oxo-3-phenyl-3,4,6,7-tetrahydrothieno[3,2-d]pyrimidin-2-yl)sulfanyl]acetamide; Danio rerio [Wang 2013]
- N-[5-(furan-3-yl)pyrimidin-2-yl]-2-[(4-oxo-3-phenyl-3,4,6,7-tetrahydrothieno[3,2-d]pyrimidin-2-yl)sulfanyl]acetamide; Danio rerio [Wang 2013]

IC50:
- 0.00067 mM for 2-(4-(2-methylpyridin-4-yl)phenyl)-N-(4-(pyridin-3-yl)phenyl)acetamide (pH 7.3, 25°C); Homo sapiens [Lee 2019]

Function:
- all Mporc types can substitute for Drosophila Porc, as they are able to rescue the phenotypes of Drosophila porc embryos, the enzyme modifies the processing of Drosophila Wg protein expressed in mammalian cells; Mus musculus [Tanaka 2000]
- all Mus musculus Mporc types can substitute for Drosophila Porc, as they are able to rescue the phenotypes of Drosophila porc embryos; Drosophila melanogaster [Tanaka 2000]
- model for the N-glycosylation of Wnt family, overview; Drosophila melanogaster [Tanaka 2000]
- structure-activity relationship, overview; Danio rerio [Wang 2013]
- structure-function analysis, overview; Homo sapiens, Mus musculus [Proffitt 2012]
- evolution (Drosophila Porc has an extra hydrophilic N-terminal sequence, which is not found in other Porc enzymes); Drosophila melanogaster [Tanaka 2000]
- evolution (the enzyme belongs to the family of membrane-bound O-acyltransferases (MBOAT), which transfer acyl groups, such as a palmitoyl group, to substrates); Drosophila melanogaster, Mus musculus [Takada 2006]
- evolution (the enzyme belongs to the membrane-bound O-acyltransferase family); Homo sapiens, Mus musculus [Gao 2014]
- evolution (the enzyme is a member of the membrane-bound O-acyl transferase (MBOAT) superfamily); Homo sapiens [Miranda 2014]
- evolution (the enzyme is a member of the membrane-bound O-acyltransferase family proteins); Danio rerio [Wang 2013]
- malfunction (Wnt-3a with defective acylation is not transferred from the endoplasmic reticulum); Mus musculus [Takada 2006]
- malfunction (compromised Porcn activity commonly results in developmental disorders including focal dermal hypoplasia (Goltz syndrome) whereas hyperactivity of Porcn is associated with cancerous cell growth. Enzyme inhibition by small molecule IWP inhibitors affect Wnt-dependent developmental processes including zebrafish posterior axis formation and kidney tubule formation); Danio rerio [Wang 2013]
- malfunction (enzyme mutation, with a 219-kb deletion in Xp11.23 in two affected females, causes focal dermal hypoplasia is an X-linked dominant disorder characterized by patchy hypoplastic skin and digital, ocular and dental malformations); Homo sapiens [Wang 2007]
- malfunction (gene deletion causes embryonic lethality in mice. PORCN null cells cannot activate WNT3A, PORCN null cells do not secrete WNT3A); Mus musculus [Proffitt 2012]
- malfunction (mutations in gene PORCN are associated with focal dermal hypoplasia. PORCN null cells are completely incapable of autocrine Wnt signaling); Homo sapiens [Proffitt 2012]
- malfunction (the catalytically inactive porcupine is able to act as an inhibitor of endogenous porcupine, possibly via direct competition for substrate); Mus musculus [Galli 2007]
- malfunction (treatment with a chemical inhibitor of acyltransferases produces defective intracellular trafficking of Wingless); Drosophila melanogaster [Takada 2006]
- metabolism (porcupine (PORCN) and Wntless (WLS) are essential mediators of Wnt secretion and signaling. PORCN and WLS form a complex. THes compete for binding to WNT1. Overexpression of PORCN promotes palmitoylation of WNT1); Mus musculus [Galli 2016]
- metabolism (the enzyme catalyzes posttranslational modification of Wnts with palmitoleic acid. This unique form of lipidation with palmitoleic acid is a vital step in the biogenesis and secretion of Wnt); Homo sapiens [Lee 2019]
- physiological function (Mporc binds Wnt proteins and modifies their processing, the enzyme may function as a chaperone-like molecule for Wnt, overview); Mus musculus [Tanaka 2000]
- physiological function (ectopic expression of porc stimulates the N-glycosylation of both endogenously and exogenously expressed protein Wingless (Wg). The enzyme binds the N-terminal 24-amino acid domain (residues 83-106) of Wg, which is highly conserved in the Wnt family and stimulates the N-glycosylation at surrounding sites. The enzyme is also necessary for the processing of Drosophila Wnt-3/5 in both embryos and cultured cells. The enzyme binds the N-terminal specific domain of the Wnt family via its C-terminnus and stimulates its posttranslational N-glycosylation by anchoring them at the endoplasmic reticulum membrane possibly through acylation, overview); Drosophila melanogaster [Tanaka 2000]
- physiological function (enzyme overexpression in culture cells enhances the intracellular processing, for example, N-glycosylation, of Wingless, the Drosophila Wnt1 analogue); Drosophila melanogaster [Takada 2006]
- physiological function (palmitoylation of Wnt-5a is important for the triggering of signalling at the cell surface level, the lipid-unmodified form of Wnt-5a cannot activate intracellular signal cascades. The palmitoylation is not essential for the secretion of Wnt-5a, but is necessary for its ability to suppress Wnt-3a-dependent T-cell factor transcriptional activity and to stimulate cell migration. Wnt-5a activates focal adhesion kinase and this activation also requires palmitoylation. Palmitoylation enables Wnt5a to induces the internalization of Fz5 and to promote cell migration by stimulating focal adhesion turnover); Homo sapiens [Kurayoshi 2007]
- physiological function (porcupine is required for the acylation and secretion of Wnt-3a, porc-dependent acylation may regulate the processing and intracellular trafficking of Wnt, although acylation at Cys77 does not appear to be involved in these processes); Mus musculus [Takada 2006]
- physiological function (porcupine-mediated lipid-modification regulates the activity and distribution of Wnt proteins, and promotes their activity in 293T cells, porcupine is required for Wnt activity in 293T cells, and porcupine/palmitoylation regulates the activity of Wnt1 and Wnt3a in 293T cells); Homo sapiens [Galli 2007]
- physiological function (porcupine-mediated lipid-modification regulates the activity and distribution of Wnt proteins, and promotes their activity in the chick neural tube, while it reduces the range of activity of Wnt1 and Wnt3a in the chick neural tube); Mus musculus [Galli 2007]
- physiological function (porcupine-mediated lipid-modification regulates the activity and distribution of Wnt proteins, it promotes the activity of endogenous Wnt1 and Wnt3a in the chick neural tube, ectopic expression of mouse porcupine in the chick neural tube steepens the Wnt1/Wnt3a proliferation gradient, but porcupine expression restricts the Wnt activity range and distribution in the chicken neural tube, overview); Gallus gallus [Galli 2007]
- physiological function (the enzyme catalyzes the palmitoylation of Wnt proteins to enable its exit from the secretory pathway and subsequent activation of cellular responses); Danio rerio [Wang 2013]
- physiological function (the enzyme is a membrane-bound O-acyltransferase and is a key non-redundant node for the regulation of global Wnt signaling, essential regulatory role of PORCN in shaping Wnt signaling gradients. All Wnt activity absolutely requires posttranslational modification by the O-acyltransferase PORCN, whose abundance or activity modulates signaling tightly and over a large dynamic range, the enzyme activity is a key modulator of all Wnt ligand activity); Homo sapiens, Mus musculus [Proffitt 2012]
- physiological function (the enzyme is critical for Wnt acylation and maintaining its hydrophobic nature, palmitoylation of the enzyme protein itself partially regulates Wnt palmitoylation and signaling, loss of palmitoylation of PORCN results in a modest increase in Wnt signaling, suggesting a negative regulatory role for PORCN Cys187 fatty acylation. Overexpression of PORCN promoted glycan processing of wild-type Wnt3a and the Ser209 (and Cys77) mutant, suggesting an additional acylation-independent role for the enzyme PORCN in maturation of Wnt3a); Homo sapiens [Gao 2014]
- physiological function (the enzyme is critical for Wnt acylation and maintaining its hydrophobic nature, palmitoylation of the enzyme protein itself partially regulates Wnt palmitoylation and signaling. Overexpression of PORCN promoted glycan processing of wild-type Wnt3a and the Ser209 (and Cys77) mutant, suggesting an additional acylation-independent role for the enzyme PORCN in maturation of Wnt3a); Mus musculus [Gao 2014]
- physiological function (the enzyme is enzyme responsible for palmitoylating Wnt proteins, importance of enzyme catalyzed palmitoylation for WNT1 activity and Wnt signaling); Homo sapiens [Miranda 2014]
- physiological function (the enzyme is involved in secretion of Wnt proteins); Homo sapiens [Wang 2007]
- physiological function (the enzyme is necessary for processing Wingless (Wg), a Drosophila Wnt (Wnt) family member. The enzyme modifies the processing of substrate Wg expressed in mammalian cells); Drosophila melanogaster [Tanaka 2000]

Localisation:
- palmitoylated Wnt3a proteins are found throughout the cytosol and at the plasma membrane but not in the nucleus; Homo sapiens, Mus musculus [Gao 2014]
- the enzyme is predicted to palmitoylate Wnt either co-translationally or post-translationally, so that in either case, the catalytic site is likely to be in the membrane or in the lumen of the endoplasmic reticulum; Homo sapiens, Mus musculus [Proffitt 2012]
- endoplasmic reticulum; Homo sapiens [Wang 2007]
- endoplasmic reticulum (endoplasmic reticulum-resident integral membrane enzyme); Homo sapiens [Lee 2019]
- endoplasmic reticulum membrane; Drosophila melanogaster, Mus musculus [Takada 2006]
- endoplasmic reticulum membrane (a multispanning transmembrane protein); Drosophila melanogaster [Tanaka 2000]
- endoplasmic reticulum membrane (integral membrane protein); Homo sapiens, Mus musculus [Gao 2014]
- endoplasmic reticulum membrane (integral membrane protein, enzyme structure and topology model with cytoplasmic and endoplasmic reticulum luman parts, overview); Homo sapiens, Mus musculus [Proffitt 2012]
- endoplasmic reticulum membrane (the enzyme has multiple transmembrane domains); Homo sapiens, Mus musculus, Xenopus laevis, Caenorhabditis elegans [Tanaka 2000]
- endoplasmic reticulum membrane (the enzyme has multiple transmembrane domains, Drosophila Porc is localized at the endoplasmic reticulum when expressed in Drosophila cells as an epitope-tagged protein); Drosophila melanogaster [Tanaka 2000]
- membrane (bound); Homo sapiens [Miranda 2014]

Source tissue:
- Mporc mRNA is differentially expressed during embryogenesis and in various adult tissues, demonstrating that the alternative splicing is regulated to synthesize the specific types of Mporc, pattern of expression of Mporc at fetal and adult stages of development, overview; Mus musculus [Tanaka 2000]
- cell culture; Drosophila melanogaster [Tanaka 2000]
- embryo; Drosophila melanogaster, Mus musculus [Tanaka 2000, Proffitt 2012]
- fibroblast; Mus musculus [Tanaka 2000, Proffitt 2012, Gao 2014]
- fibrosarcoma cell; Homo sapiens [Proffitt 2012]
- HEK-293 cell; Homo sapiens [Tanaka 2000, Gao 2014]
- HEK-293T cell; Homo sapiens [Galli 2007, Miranda 2014]
- HT-1080 cell; Homo sapiens [Proffitt 2012]
- L-929 cell; Mus musculus [Takada 2006]
- MEF cell; Mus musculus [Proffitt 2012]
- neural tube; Gallus gallus [Galli 2007]
- oocyte; Xenopus laevis [Tanaka 2000]
- S2 cell; Drosophila melanogaster [Tanaka 2000]

Post-translational modification:
- lipoprotein (primate-specific S-palmitoylation of PORCN at Cys187, fatty acylation of PORCN is not due to autopalmitoylation. The palmitoylation of the enzyme, a membrane-bound O-acyltransferase or MBOAT protein, partially regulates Wnt palmitoylation and signaling, overview. Loss of palmitoylation of PORCN results in a modest increase in Wnt signaling, suggesting a negative regulatory role for PORCN Cys187 fatty acylation); Homo sapiens [Gao 2014]
- lipoprotein (the enzyme itself is palmitoylated, the palmitoylation of the membrane-bound O-acyltransferase, MBOAT protein, partially regulates Wnt palmitoylation and signaling, overview); Mus musculus [Gao 2014]

Variants:
- PORCN is deleted by adenoviral Cre-GFP excision in immortalized MEF cells, PORCN null cells cannot activate WNT3A; Mus musculus [Proffitt 2012]
- generation of three different deletion mutants of the enzyme lacking residues 1-34, 1-66, or 1-110 (DELTA34, DELTA66, and DELTA110), the mutants show affeced N-glycosylation of Wingless protein, because the mutant enzymes cannot bind to Wingless, overview; Drosophila melanogaster [Tanaka 2000]
- identification of enzyme mutants with a 219-kb deletion in Xp11.23, heterozygous and mosaic mutations in gene PORCN, genotyping, overview; Homo sapiens [Wang 2007]
- overexpression of HA-tagged human PORC to confirm the ability of hPORC RNAi constructs to knockdown hPORC expression; Homo sapiens [Galli 2007]
- rescue of Drosophila melanogaster porc embryos by Mporc RNA injection; Mus musculus [Tanaka 2000]
- rescue of Drosophila porc embryos by Mus musculus Mporc RNA injection; Drosophila melanogaster [Tanaka 2000]
- the catalytically inactive porcupine is able to act as an inhibitor of endogenous porcupine, possibly via direct competition for substrate; Mus musculus [Galli 2007]
- the cysteine mutations might be detrimental to the enzyme's tertiary structure and its catalytic activity; Homo sapiens [Gao 2014]
- zinc finger nuclease-mediated PORCN gene deletion in HT1080 cells. Mutation or skipping of PORCN exon 9 creates cells null for PORCN catalytic activity; Homo sapiens [Proffitt 2012]
- C187A (site-directed mutagenesis, increase in Wnt signaling activity of about 1.5fold upon expression of PORCNC187A compared to wild-type PORCN); Homo sapiens [Gao 2014]
- C375X (site-directed mutagenesis, mutations introduced in PORCN at either Cys375, Cys381 or Cys385, all situated on a predicted luminal loop projecting from transmembrane domain VII that contains the catalytic His341 residue, have detrimental effects on Wnt3a palmitoylation and signaling that are comparable to that of the catalytically dead H341A mutant); Homo sapiens [Gao 2014]
- C381X (site-directed mutagenesis, mutations introduced in PORCN at either Cys375, Cys381 or Cys385, all situated on a predicted luminal loop projecting from transmembrane domain VII that contains the catalytic His341 residue, have detrimental effects on Wnt3a palmitoylation and signaling that are comparable to that of the catalytically dead H341A mutant); Homo sapiens [Gao 2014]
- C385X (site-directed mutagenesis, mutations introduced in PORCN at either Cys375, Cys381 or Cys385, all situated on a predicted luminal loop projecting from transmembrane domain VII that contains the catalytic His341 residue, have detrimental effects on Wnt3a palmitoylation and signaling that are comparable to that of the catalytically dead H341A mutant); Homo sapiens [Gao 2014]
- H341A (site-directed mutagenesis, catalytic active site mutant, Wnt signaling inactive mutant); Mus musculus [Proffitt 2012]
- H341A (site-directed mutagenesis, catalytically inactive mutant); Homo sapiens [Gao 2014]
- H341A (site-directed mutagenesis, the mutation reduces Wnt signaling relative to wild-type PORCN); Homo sapiens [Gao 2014]
- H341D (site-directed mutagenesis, catalytically inactive mutant); Mus musculus [Galli 2007]
- H341Q (site-directed mutagenesis, catalytically inactive mutant); Mus musculus [Galli 2007]

References:
[Kurayoshi 2007] Kurayoshi, M.; Yamamoto, H.; Izumi, S.; Kikuchi, A. Post-translational palmitoylation and glycosylation of Wnt-5a are necessary for its signalling (2007), Biochem. J., 402, 515-523.
[Takada 2006] Takada, R.; Satomi, Y.; Kurata, T.; Ueno, N.; Norioka, S.; Kondoh, H.; Takao, T.; Takada, S. Monounsaturated fatty acid modification of Wnt p+rotein: its role in Wnt secretion (2006), Dev. Cell, 11, 791-801.
[Galli 2007] Galli, L.; Barnes, T.; Secrest, S.; Kadowaki, T.; Burrus, L. Porcupine-mediated lipid-modification regulates the activity and distribution of Wnt proteins in the chick neural tube (2007), Development, 134, 3339-3348.
[Tanaka 2000] Tanaka, K.; Okabayashi, K.; Asashima, M.; Perrimon, N.; Kadowaki, T. The evolutionarily conserved porcupine family is involved in the processing of the Wnt family (2000), Eur. J. Biochem., 267, 4300-4311.
[Miranda 2014] Miranda, M.; Galli, L.M.; Enriquez, M.; Szabo, L.A.; Gao, X.; Hannoush, R.N.; Burrus, L.W. Identification of the WNT1 residues required for palmitoylation by Porcupine (2014), FEBS Lett., 588, 4815-4824.
[Proffitt 2012] Proffitt, K.D.; Virshup, D.M. Precise regulation of porcupine activity is required for physiological Wnt signaling (2012), J. Biol. Chem., 287, 34167-34178.
[Wang 2013] Wang, X.; Moon, J.; Dodge, M.E.; Pan, X.; Zhang, L.; Hanson, J.M.; Tuladhar, R.; Ma, Z.; Shi, H.; Williams, N.S.; Amatruda, J.F.; Carroll, T.J.; Lum, L.; Chen, C. The development of highly potent inhibitors for porcupine (2013), J. Med. Chem., 56, 2700-2704.
[Gao 2014] Gao, X.; Hannoush, R.N. Single-cell imaging of Wnt palmitoylation by the acyltransferase porcupine (2014), Nat. Chem. Biol., 10, 61-68.
[Wang 2007] Wang, X.; Reid Sutton, V.; Omar Peraza-Llanes, J.; Yu, Z.; Rosetta, R.; Kou, Y.C.; Eble, T.N.; Patel, A.; Thaller, C.; Fang, P.; Van den Veyver, I.B. Mutations in X-linked PORCN, a putative regulator of Wnt signaling, cause focal dermal hypoplasia (2007), Nat. Genet., 39, 836-838.
[Galli 2016] Galli, L.M.; Zebarjadi, N.; Li, L.; Lingappa, V.R.; Burrus, L.W. Divergent effects of porcupine and Wntless on WNT1 trafficking, secretion, and signaling (2016), Exp. Cell Res., 347, 171-183 .
[Asciolla 2017] Asciolla, J.J.; Miele, M.M.; Hendrickson, R.C.; Resh, M.D. An in vitro fatty acylation assay reveals a mechanism for Wnt recognition by the acyltransferase porcupine (2017), J. Biol. Chem., 292, 13507-13513 .
[Lee 2019] Lee, C.J.; Rana, M.S.; Bae, C.; Li, Y.; Banerjee, A. In vitro reconstitution of Wnt acylation reveals structural determinants of substrate recognition by the acyltransferase human porcupine (2019), J. Biol. Chem., 294, 231-245 .